Complement C1r subcomponent (C1R, UniProt P00736)

Organism: Homo sapiens
EC: 3.4.21.41

Reactions it takes part in:
Complement C1r subcomponent + Complement C1s subcomponent + Calcium => C1r,C1s Complex

Function:
C1r B chain is a serine protease that combines with C1q and C1s to form C1, the first component of the classical pathway of the complement system